# References for The Citrate-Mg2+:H+ (CitM) Citrate-Ca2+:H+ (CitH) Symporter (CitMHS) Family (TC 2.A.11)

Boorsma, A., M.E. van der Rest, J.S. Lolkema, and W.N. Konings. (1996). Secondary transporters for citrate and the Mg2+-citrate complex in Bacillus subtilis are homologous proteins. J. Bacteriol. 178: 6216-6222.
Korithoski, B., K. Krastel, and D.G. Cvitkovitch. (2005). Transport and metabolism of citrate by Streptococcus mutans. J. Bacteriol. 187: 4451-4456.
Krom, B.P., J.B. Warner, W.N. Konings, and J.S. Lolkema. (2000). Complementary metal ion specificity of the metal-citrate transporters CitM and CitH of Bacillus subtilis. J. Bacteriol. 182: 6374-6381.
Lensbouer, J.J., A. Patel, J.P. Sirianni, and R.P. Doyle. (2008). Functional characterization and metal ion specificity of the metal-citrate complex transporter from Streptomyces coelicolor. J. Bacteriol. 190: 5616-5623.
Li, H. and A.M. Pajor. (2002). Functional characterization of CitM, the Mg2+-citrate transporter. J. Membr. Biol. 185: 9-16.
Prakash, S., G. Cooper, S. Singhi, and M.H. Saier, Jr. (2003). The ion transporter superfamily. Biochim. Biophys. Acta 1618: 79-92.
Rabus, R., D.L. Jack, D.J. Kelly, and M.H. Saier Jr. (1999). TRAP transporters: an ancient family of extracytoplasmic solute-receptor-dependent secondary active transporters. Microbiology 145: 3431-3445.
Warner, J.B. and J.S. Lolkema. (2002). Growth of Bacillus subtilis on citrate and isocitrate is supported by the Mg2+-citrate transporter CitM. Microbiology 148: 3405-3412.